RECQ4-MCM (RECQ4-MCM replicative helicase complex)
Signalling relations curated in SPIKE. Organism: Homo sapiens.
DNA Repair 9 (2010) 325-330

- Complex with members: RECQL4, MCM10, MCM2-7, TIPIN, TIMELESS, CEP95, GINS1, GINS2, GINS3, GINS4